Reaction: ADP-D-glucose (MNXM10599) + amylose(n-1) (MNXM7062) = ADP (MNXM40333) + Amylose (MNXM727744)
Not balanced or not checked.
Compounds:
- ADP-D-glucose (MNXM10599; seedM:cpd16136)
- amylose(n-1) (MNXM7062; seedM:cpd16143)
- ADP (MNXM40333; chebi:456216), C10H12N5O10P2, charge -3, SMILES NC1=NC=NC2=C1N=CN2[C@@H]1O[C@H](COP(=O)([O-])OP(=O)([O-])[O-])[C@@H](O)[C@H]1O
- Amylose (MNXM727744; seedM:cpd11735), C6H10O5*2, charge 0, SMILES [*]O[C@H]1O[C@H](CO)[C@@H]([*])[C@H](O)[C@H]1O

The same reaction in each source database:
- ModelSEED: ADP-D-glucose + amylose(n-1) = ADP + Amylose

Names: rbs_136

Source identifiers: ModelSEED rxn11053
MetaNetX MNXR136446
